Pathway figure: Translation initiation control during growth factor stimulation, cellular stress, and cellular physiology
Paper: The Role of Translation Initiation Regulation in Haematopoiesis. Godfrey Grech, et al. Comp Funct Genomics. 2012;2012:576540. PMC3357504, F2
Candidate Homo sapiens genes, from OCR of the figure and alias matching: PTEN, EIF2A, ELF2, HNRNPK, TSC1, TSC2, MTOR, SET, EIF4E

Caption: Translation initiation control during growth factor stimulation, cellular stress, and cellular physiology. Growth factor addition activates the PI3K/PKB/mTOR pathway releasing the limiting translation initiation factor 4E (eIF4E) from a repression complex with 4EBP and activating S6K resulting in enhanced cap-dependent translation efficiency of structured mRNAs and ribogenesis. Interestingly, the tumour suppressor proteins PTEN, Tsc1/2, and Pp2a are involved in attenuating this pathway. Another limiting initiation factor, eIF2α, is involved in providing methionine-tRNA in a complex with the 60S ribosome subunit to start peptide synthesis once the proper AUG is recognised. eIF2 is phosphorylated by GCN2, PEK, HRI, or PRK in response to various stress conditions. Low levels of eIF4E and eIF2-GTP as a result of 4EBP repression or stress-induced eIF2 phosphorylation, respectively, repress cap-dependent translation. These conditions are optimal for translation initiation from Internal Ribosomal Entry Sites (IRESs). The levels of eIFs modulate translation initiation and this depends on the codes offered by the transcripts. Some transcripts are ideal to be translated under stress conditions having IRES structures in their 5′UTRs; others have secondary structures that are difficult to melt and hence hinder the scanning process. The presence of uORFs, attenuates translation initiation and also has a role in protein isoform formation. RNA-binding proteins modulate specific mRNAs by stabilising, silencing, or activating the transcripts. These RNA/protein complexes (RNPs) have an important role in cellular physiology. Some RNPs respond to oncogenic signals, while others are covalently modified and drive translation in response to terminal differentiation signals as in the case of the DICE elements (translation initiation factors in bold).
